SKIV2L2: innate immunity interactions
Curated in InnateDB. Organism: Homo sapiens.

- BMI1 physically associates with SKIV2L2 (physical association). coimmunoprecipitation, epithelial cell, prostate gland, PMID 24457600